(3E)-undec-3-enoyl-CoA (cpd35709) in ModelSEED biochemistry

formula C32H50N7O17P3S, charge -4, mass 929.765; SMILES CCCCCCC/C=C/CC(=O)SCCNC(=O)CCNC(=O)[C@H](O)C(C)(C)COP(=O)([O-])OP(=O)([O-])OC[C@H]1O[C@@H](n2cnc3c(N)ncnc32)[C@H](O)[C@@H]1OP(=O)([O-])[O-]; InChIKey HVXCCJIYXIZGOP-NADLOITOSA-J

Synonyms: 3-trans-undecenoyl-CoA; 3E-undecenoyl-CoA

MetaCyc CPD-15655

Formed in:
- NADPH + H+ + 2-trans, 4-cis-undecadienoyl-CoA => NADP + (3E)-undec-3-enoyl-CoA (rxn45576)
- NADPH + H+ + 2-trans, 4-trans-undecadienoyl-CoA => NADP + (3E)-undec-3-enoyl-CoA (rxn47940)
Consumed in:
- (3E)-undec-3-enoyl-CoA <=> (3E)-undec-2-enoyl-CoA (rxn41686, EC 5.3.3.8)